methoxy-meroacid-3-mycolate (cpd16963) in ModelSEED biochemistry

formula C84H165O4, charge -1, mass 1237.0

Formed in:
- H2O + carboxy hexacosanoyl-CoA + cis-39-C58oyl-AMP <=> CoA + CO2 + AMP + methoxy-meroacid-3-mycolate (rxn13513)
Consumed in:
- methoxy-meroacid-3-mycolate <=> mycolate compounds (all) (rxn13503)
- H+ + methoxy-meroacid-3-mycolate + Polyprenyl-mannose <=> H2O + methoxy-meroacid-3-mycolate-ppm (rxn13526)